Protein: Ddx41 (DEAD box helicase 41)
Species: Mus musculus
Database: PhosphoSitePlus regulatory sites
Protein type: EC 3.6.4.13; Helicase; RNA splicing; RNA-binding; Spliceosome
UniProt: Q91VN6

Modified sites with a known effect (2):
- K9 ubiquitylation: EDSEPERkRARADEA | function: protein degradation | process: transcription, inhibited | PMID 23222971
- K115 ubiquitylation: KQLKEEEkILESVAE | function: protein degradation | process: transcription, inhibited | PMID 23222971
